The Cereblon (CRBN) Family (TC 8.A.162)

Transporter Classification Database family. Class 8: Accessory Factors Involved in Transport; subclass 8.A: Auxiliary transport proteins.

The Cereblon (CRBN) Family It maintains presynaptic glutamate release and consequently cognitive functions, such as memory and learning, by negatively regulating large-conductance calcium-activated potassium (BK) channels in excitatory neurons (Higgins et al. 2008, Choi et al. 2018). It probably functions by regulating the assembly and neuronal surface expression of BK channels via its interaction with KCNT1 (Higgins et al. 2008). It may also be involved in regulating anxiety-like behaviors via a BK channel-independent mechanism. The IMiD target, CRBN, determines HSP90 activity toward the proper insertion of transmembrane proteins essential in multiple myeloma (Heider et al. 2021). IMiDs, which disrupt the interaction of CRBN with HSP90, folds the amino acid transporter LAT1/CD98hc as a determinant of IMiD activity.